Relations of Homo sapiens NAP1L4P1 in Comparative Toxicogenomics Database, through Pathway Commons

NAP1L4P1 is affected by S-(1,2-dichlorovinyl)-L-cysteine [PMID 35811015]; lipopolysaccharide [PMID 35811015].